Retapamulin (USAN/INN)
KEGG drug D05720
Also called: Altabax (TN)

[Properties]
* Formula: C30H47NO4S
* Exact mass: 517.3226
* Mol weight: 517.76

[Efficacy]
* Antibiotic, Protein biosynthesis inhibitor

[Targets]
* 50S ribosomal subunit

[Pathways of the targets]
* Ribosome (ko03010)

[Class]
* Antibacterial
* DG01813  Pleuromutilin

[Classification]
* Anatomical Therapeutic Chemical (ATC) classification > D DERMATOLOGICALS > D06 ANTIBIOTICS AND CHEMOTHERAPEUTICS FOR DERMATOLOGICAL USE > D06A ANTIBIOTICS FOR TOPICAL USE > D06AX Other antibiotics for topical use > D06AX13 Retapamulin
* USP drug classification > Dermatological Agents > Topical Anti-infectives > Antibacterials, Dermatological > Retapamulin
* Drug groups > Antibacterial > DG01813  Pleuromutilin
* Antimicrobials > Antibacterials > Protein biosynthesis inhibitor > Pleuromutilin
* New drug approvals in the USA [br08319.html] > New molecular entities and new therapeutic biological products
* New drug approvals in Europe [br08329.html] > European public assessment reports (EPAR) authorised medicine
* New drug approvals in the USA, Europe and Japan [br08328.html] > Approval dates by FDA, EMA and PMDA

[Comment]
* Pleuromutilin derivative
* Topical antibiotic for secondarily infected traumatic lesions (SITL) and secondarily infected dermatoses (SID) or impetigo
* ATC code: D06AX13

[Cross-references]
* CAS: 224452-66-8
* PubChem: 47207381
* LigandBox: D05720
* NIKKAJI: J2.330.595J
